RRP9: pathway-derived functional interactions
Reactome functional interaction network. Organism: Homo sapiens.

RRP9 is acted on by [activation, catalysis] EXOSC10, EXOSC5, MTREX, XRN2.
RRP9 is acted on by [activation, same complex, shared input] FCF1, HEATR1, NOL11, NOL6, RPS14, RPS2, RPS6, RPS7, RPS9, RRP36, RRP7A, UTP15, UTP18, UTP4, WDR43, WDR75.
RRP9 is acted on by [activation] BOP1, FTSJ3, NCL, NIP7, NOL12, RBM28, RPS11, RPS13, RPS15A, RPS16, RPS23, RPS24, RPS27, RPS27L, RPS28, RPS3A, RPS5, RPS8, RRP1.
RRP9 is acted on by [catalysis] C1D, EXOSC1, EXOSC2, EXOSC3, EXOSC4, EXOSC6, EXOSC7, EXOSC8, EXOSC9, MPHOSPH6.
RRP9 is functionally linked, without direction, to [same complex] BMS1, DCAF13, DDX47, DDX49, DDX52, DHX37, EMG1, FBL, IMP3, IMP4, KRR1, MPHOSPH10, NOC4L, NOP14, NOP56, NOP58, PDCD11, PWP2, RCL1, SNU13, TBL3, UTP11, UTP14A, UTP20, UTP25, UTP3, UTP6, WDR3, WDR36, WDR46.